Type: protein
Organism: Homo sapiens

Curated causal relations that act on it:
- Ub:E2 (complex: E2 conjugating enzyme, Ubiquitin) up-regulates the activity of [this protein] by ubiquitination.
  Evidence (PMID 34199813; Homo sapiens): The ubiquitination process is mediated sequentially by three classes of enzymes consisting of a Ub-activating enzyme E1, a Ub-conjugating enzyme E2, and a Ub ligase E3. Ub is first activated by E1 in an adenosine 5′-triphosphate (ATP)-dependent manner t

Regulated entity: OBI1
Identifier: Q5W0B1
Protein name: ORC ubiquitin ligase 1